MiR-124 acts as a tumor suppressor by inhibiting the expression of sphingosine kinase 1 and its downstream signaling in head and neck squamous cell carcinoma
MiR-124 acts as a tumor suppressor by inhibiting the expression of sphingosine kinase 1 and its downstream signaling in head and neck squamous cell carcinoma. Yuan Zhao, et al. Oncotarget. 2017 Apr 11;8(15):25005-25020. PMC5421905, F11

MiR-124 inhibits the expression of SphK1, which leads to the accumulation of ceramide in cells. Accumulated ceramide further activates pro-apoptotic members and inhibits anti-apoptotic members of the Bcl-2 family, which induces the release of cytochrome c into the cytosol. Once cytochrome c is in the cytosol, it activates caspases, leading to tumor cell apoptosis. Solid arrows indicate induction and dashed arrows indicate inhibition of the expression of downstream signals.

Possible Homo sapiens genes, matched automatically to the figure's text: CASP2, BCL2, CASP9, CASP12, CASP10, CASP8, CASP7, CASP1, CASP3, CASP14, CASP6, CASP5, SPHK1, CASP4
